enabled by SFH1 Scer
Organism: Saccharomyces cerevisiae S288C
Type: Gene Ontology causal activity model
Gene products: SFH1

Activities:
1. nucleosome binding, enabled by SFH1 [direct assay: PMID 31672915]
   occurs in: RSC-type complex [PMID 31672915]
   part of: chromatin remodeling [PMID 31672915]